Candidate Homo sapiens genes, from OCR of the figure and alias matching: TGFB1, HAS2, TNFAIP6, PTX3, IRF7

Caption: Hypothetical signalling network and status in bovine cumulus cells modified by FSH-priming based on RNA-seq expression signature. FSH-priming stimulates an anti-inflammatory cascade via the activation of IRF7 pathway following TGFB1 pathway inhibition. The inhibited TGFB1 pathway may result from the inhibition of MEK signalling. FSH-priming prevents cell movement/migration via the inhibition of genes involved in extracellular matrix expansion (HAS2, TNFAIP6, and PTX3) following MEK signalling inhibition, which may be related to enhancing cell-to-cell communication. Moreover, FSH PRIMING stimulates cAMP-PKA, which may participate in the inhibition of MEK signalling and activation of cell-to-cell communication such as gap-junctional communication (a). Cumulus cells in a low competence model without FSH-priming are in a state of poor cell-to-cell communication, progressing atresia, and driving a spontaneous ovulation-like cascade. Conversely, cumulus cells in a high competence model following FSH-priming are in a state of enhanced cell-to-cell communication and are maintained healthy by the activated anti-inflammatory cascade, which allow the transport of nutritional molecules from cumulus cells to oocytes at the time of final oocyte maturation (b). MEK, mitogen-activated protein kinase/extracellular signal-regulated kinase kinase; cAMP-PKA, cyclic adenosine monophosphate-protein kinase A signalling pathway.
Paper: Transcriptomic signature of the follicular somatic compartment surrounding an oocyte with high developmental competence. Satoshi Sugimura, et al. Sci Rep. 2017;7:6815. PMC5533789, Figure 6
Pathway figure: Hypothetical signalling network and status in bovine cumulus cells modified by FSH-priming based on RNA-seq expression signature
